# alsR regulon

Organism: Bacillus subtilis 168
Source: SubtiWiki

transcriptional activator (LysR family)

Activated targets (2):
Operon alsS-alsD
  - alsS (BSU_36010), acetolactate synthase
  - alsD (BSU_36000), acetolactate decarboxylase

Regulator gene: transcriptional regulator controlling alsSD, ictEP expression (LysR family)
Locus: BSU_36020
